ADH5: innate immunity interactions
Curated in InnateDB. Organism: Homo sapiens.

APP physically associates with ADH5 (physical association). protein array, PMID 21832049